An enzyme class
Reactions measured:
- NAD+ + sn-Glycerol 1-phosphate <-> Glycerone phosphate + NADH + H+
- NADP+ + sn-Glycerol 1-phosphate <-> Glycerone phosphate + H+ + NADPH

EC 1.1.1.261, sn-glycerol-1-phosphate dehydrogenase (SABIO-RK enzyme)
Other names: sn-glycerol-1-phosphate:NAD(P)+ 2-oxidoreductase; glycerol-1-phosphate dehydrogenase [NAD(P)+]; sn-glycerol-1-phosphate:NAD+ oxidoreductase; G-1-P dehydrogenase; Gro1PDH; AraM
Class: Oxidoreductases > Acting on the CH-OH group of donors > With NAD(+) or NADP(+) as acceptor